Automatic matches of the figure's words to Homo sapiens gene names (unchecked): HP, PC, CS, DCT, GLS, FH

Caption: Metabolic pathways with compounds that can be used as molecular imaging probes for HP MRI. A wide variety of metabolic pathways have already been visualized or have the potential to be visualized using hyperpolarization technology that can be applied to different pathological states of the cell including cardiovascular disease and a large variety of cancers. 1. Metabolism of C1 (red dots) in pyruvate. The asterisks on selected compounds represent enrichment of 13C in the second pass of pyruvate in TCA cycle. 2. Metabolism of C1 (brown dots) in DHA using a pool of NADPH derived from the pentose phosphate pathway. 3. Metabolism of C1 (blue dots) and C5 (green dots) of glutamine. 4. Metabolism of C1 and C4 (purple dots) of fumarate unrelated to TCA metabolites. 5. Metabolism of extracellular bicarbonate (gray dots). MTC1 monocarboxylate transporter 1, MTC4 monocarboxylate transporter 4, System ASC amino acid transporter, GLUTs glucose transporters, DCT dicarboxylate transporter, DHAR dehydroascorbate reductase, GR glutathione reductase, GSH glutathione, GSSG glutathione disulfide, LDH lactate dehydrogenase, ALT alanine transaminase, CA carbonic anhydrase, PC pyruvate carboxylase, PDH pyruvate dehydrogenase, CS citrate synthase, GLS glutaminase, GLDH glutamate dehydrogenase, IDH isocitrate dehydrogenase, OGDC oxoglutarate dehydrogenase complex, SCS succinyl CoA synthetase, SQR succinate dehydrogenase, FH fumarate hydratase, MDH malate dehydrogenase, FUM fumarase. Cofactors have been omitted for brevity
Paper: 13C-labeled biochemical probes for the study of cancer metabolism with dynamic nuclear polarization-enhanced magnetic resonance imaging. Lucia Salamanca-Cardona, et al. Cancer Metab. 2015;3:9. PMC4570227, F4
Pathway figure: Metabolic pathways with compounds that can be used as molecular imaging probes for HP MRI
